CDCP1 (CUB domain containing protein 1)
Signalling relations curated in SPIKE. Organism: Homo sapiens.

- Interacts with: PRKCD (IP) [PMID 15851033]; SRC (IP) [PMID 15851033]